Pathway: gluconeogenesis
Organism: Nostoc sp. (strain PCC 7120 / SAG 25.82 / UTEX 2576)

Class: Carbohydrate biosynthesis

Member: Glyceraldehyde-3-phosphate dehydrogenase 3, gene gap3 (alr1095), UniProt P58559, EC 1.2.1.12
  D-glyceraldehyde 3-phosphate + phosphate + NAD(+) = (2R)-3-phospho-glyceroyl phosphate + NADH + H(+) [RHEA:10300]
  Location: Cytoplasm
  Evidence for the pathway: curator inference (PMID:11327708)
Member: Glucose-6-phosphate isomerase, gene pgi (alr1050), UniProt Q8YY05, EC 5.3.1.9
  alpha-D-glucose 6-phosphate = beta-D-fructose 6-phosphate [RHEA:11816]
  Location: Cytoplasm
  Evidence for the pathway: by sequence model
Member: Triosephosphate isomerase, gene tpiA (alr4385), UniProt Q8YP17, EC 5.3.1.1
  D-glyceraldehyde 3-phosphate = dihydroxyacetone phosphate [RHEA:18585]
  Location: Cytoplasm
  Function: Involved in the gluconeogenesis. Catalyzes stereospecifically the conversion of dihydroxyacetone phosphate (DHAP) to D-glyceraldehyde-3-phosphate (G3P).
  Evidence for the pathway: by sequence model
